Piperidines
Mus musculus, Comparative Toxicogenomics Database, MeSH D010880

Interactions in context:
- Piperidines analog binds to and results in decreased activity of CNR1 protein (PMID 16279795)
- Piperidines analog binds to and results in decreased activity of CNR2 protein (PMID 16279795)
- [Piperidines results in increased activity of GRM2 protein] which results in decreased susceptibility to Mescaline (PMID 21366332)
- [Piperidines results in increased activity of GRM2 protein] which results in decreased susceptibility to Methamphetamine (PMID 21366332)
